NIPAL1 (Homo sapiens): relations recorded in Comparative Toxicogenomics Database
Pathway Commons computed the links between genes from records about chemicals. Many just mean that two genes share a chemical or a treatment in the cited papers.

NIPAL1 has its expression controlled by NOG [PMID 27188386].
NIPAL1 is affected by 17beta-estradiol [PMID 31614463]; 2-palmitoylglycerol [PMID 37199045]; CGP 52608 [PMID 28238834]; Delta(9)-tetrahydrocannabinol [PMID 29691375]; Lactic Acid [PMID 30851411]; N(alpha)-methyl-L-tryptophan [PMID 31054353]; aflatoxin B1 [PMID 30157460]; all-trans-retinoic acid [PMID 21934132]; benzo[a]pyrene [PMID 27901495]; butanal [PMID 26079696]; cadmium atom [PMID 35301059]; dorsomorphin [PMID 27188386]; iron dichloride [PMID 35984750]; phenylmercury acetate [PMID 26272509, 27188386]; thapsigargin [PMID 22378314]; trichostatin A [PMID 24935251]; tunicamycin [PMID 22378314]; valproic acid [PMID 29154799].
NIPAL1 is in a complex with RORA.